Ruthenium Red
Oryctolagus cuniculus, Comparative Toxicogenomics Database, MeSH D012430

Effects on cell and tissue processes:
- Ruthenium Red inhibits the reaction [tetrabromobisphenol A results in increased calcium ion export], in Muscle, Skeletal, Microsomes (PMID 28143888)
